Caption: Xe modulates HIF-1 activation through multiple pathways. Xenon exhibits protective effects on the CNS, heart, and kidney. Xe exerts preconditioning effects through upstream regulators of HIF-1α, like PKC-ε and p38-MAPK, enhancing cellular resistance to ischemic injury. Xe binds to PHD, prolonging their transcriptional activity under hypoxic conditions. Xe can also competitively inhibit NMDA receptors by binding to glycine sites, reducing excitotoxicity and oxidative stress, which indirectly contributes to HIF-1 stabilization. In the nucleus, HIF-1α dimerizes with HIF-1β to bind HREs in target genes, thereby promoting the transcription of these genes and the expression of their encoded proteins. iNOS can produce NO, which activates COX-2 to promote arachidonic acid conversion into PGI2 and PGE2. Meanwhile, xenon can also enhance COX-2 activity, exerting cardioprotective effects. HO-1 generates Fe2+, bilirubin, and CO, maintaining cellular homeostasis by regulating oxidative stress and inflammatory responses. The increase in GLUT1 improves glucose uptake under hypoxic conditions, sustaining basal glucose metabolism. Bcl-XL and BAX are key genes in the apoptotic pathway, where Bcl-XL inhibits BAX to suppress apoptosis. HIF also increases the transcription of VEGF and EPO. The former binds to receptors on vascular endothelial cells to promote angiogenesis, while the latter binds to receptors on erythroid progenitor cells to facilitate erythropoiesis. CNS: central nervous system; HIF-1: hypoxia-inducible factor-1; PKC-ε: protein kinase C-epsilon; p38-MAPK: p38 mitogen-activated protein kinase; NMDA: N-Methyl-D-aspartic acid; HREs: hypoxia-responsive elements; iNOS: inducible nitric oxide synthase; NO: nitric oxide; COX-2: cyclooxygenase-2; HO-1: heme oxygenase-1; CO: carbon monoxide; GLUT1: glucose transporter 1; Bcl-XL: B-cell lymphoma-extra-large; BAX: Bcl-2-associated X protein; VEGF: vascular endothelial growth factor; EPO: erythropoietin
Paper: Noble gases xenon and argon: from cellular signalling mechanisms to organoprotection and clinical applications. Qian Chen, et al. J Transl Med. 2026;24(NA). PMC13085411, F1
Pathway figure: Xe modulates HIF-1 activation through multiple pathways
